L-valine biosynthesis in Escherichia coli (strain SE11)

Class: Amino-acid biosynthesis

Sub-pathway: L-valine from pyruvate
Step 2 of 4: Ketol-acid reductoisomerase (NADP(+)), gene ilvC (ECSE_4057), UniProt B6I4B1, EC 1.1.1.86
  (2R)-2,3-dihydroxy-3-methylbutanoate + NADP(+) = (2S)-2-acetolactate + NADPH + H(+) [RHEA:22068]
  (2R,3R)-2,3-dihydroxy-3-methylpentanoate + NADP(+) = (S)-2-ethyl-2-hydroxy-3-oxobutanoate + NADPH + H(+) [RHEA:13493]
  Cofactors: Mg(2+)
  Function: Involved in the biosynthesis of branched-chain amino acids (BCAA). Catalyzes an alkyl-migration followed by a ketol-acid reduction of (S)-2-acetolactate (S2AL) to yield (R)-2,3-dihydroxy-isovalerate. In the isomerase reaction, S2AL is rearranged via a Mg-dependent methyl migration to produce 3-hydroxy-3-methyl-2-ketobutyrate (HMKB). In the reductase reaction, this 2-ketoacid undergoes a metal-dependent reduction by NADPH to yield (R)-2,3-dihydroxy-isovalerate.
  Evidence for the pathway: by sequence model
Step 3 of 4: Dihydroxy-acid dehydratase, gene ilvD (ECSE_4054), UniProt B6I4A8, EC 4.2.1.9
  (2R)-2,3-dihydroxy-3-methylbutanoate => 3-methyl-2-oxobutanoate + H2O [RHEA:24809]
  (2R,3R)-2,3-dihydroxy-3-methylpentanoate => (S)-3-methyl-2-oxopentanoate + H2O [RHEA:27694]
  Cofactors: [2Fe-2S] cluster, Mg(2+)
  Evidence for the pathway: by sequence model
